EC 1.2.1.105: 2-oxoglutarate dehydrogenase system (BRENDA) (part 4 of 6)

KM (continued):
- 0.11 mM for 2-oxoglutarate (overall activity of the complex, presence of Ca2+, presence of NADH, 30°C, pH not specified in the publication); Sus scrofa [Armstrong 2014]
- 0.11 mM for NAD+ (overall reaction, enzyme from euthermic animals, 5°C, pH 7.8); Urocitellus richardsonii [Green 2020]
- 0.117 mM for 2-oxoglutarate; Sus scrofa [Gupta 1980]
- 0.13 mM for 2-oxoglutarate (activity of component E1, absence of Ca2+, absence of NADH, 30°C, pH not specified in the publication); Sus scrofa [Armstrong 2014]
- 0.15 mM for 2-oxoglutarate; Saccharomyces cerevisiae, Azotobacter vinelandii [Hirabayashi 1971, Bunik 2000]
- 0.15 mM for 2-oxoglutarate (activity of component E1, presence of Ca2+, absence of NADH, 30°C, pH not specified in the publication); Homo sapiens [Armstrong 2014]
- 0.15 mM for 2-oxoglutarate (recombinant enzyme complex, pH 7.5, 37°C); Homo sapiens [Nemeria 2018a]
- 0.16 mM for 2-oxoglutarate (S0.5 value, 0.20 M ionic strength, pH 7.8, 30°C); Sus scrofa [Pawelczyk 1992]
- 0.165 mM for 2-oxoglutarate (mutant H298V, pH not specified in the publication, temperature not specified in the publication); Escherichia coli [Shim 2011]
- 0.17 mM for NAD+ (overall reaction, enzyme from hibernating animals, 37°C, pH 7.8); Urocitellus richardsonii [Green 2020]
- 0.19 mM for NAD+ (overall reaction, enzyme from euthermic animals, 22°C, pH 7.8); Urocitellus richardsonii [Green 2020]
- 0.2 mM for 2-oxoglutarate (activity of component E1, presence of Ca2+, presence of NADH, 30°C, pH not specified in the publication); Homo sapiens [Armstrong 2014]
- 0.21 mM for 2-oxoglutarate (activity of component E1, presence of Ca2+, presence of NADH, 30°C, pH not specified in the publication); Sus scrofa [Armstrong 2014]
- 0.25 mM for NAD+ (overall reaction, enzyme from euthermic animals, 37°C, pH 7.8); Urocitellus richardsonii [Green 2020]
- 0.251 mM for 2-oxoglutarate (S0.5 value, pH 7.5, temperature not specified in the publication); Sus scrofa [Strumilo 2015]
- 0.27 mM for 2-oxoglutarate (S0.5 value, 0.15 M ionic strength, pH 7.8, 30°C); Sus scrofa [Pawelczyk 1992]
- 0.27 mM for 2-oxoglutarate (in presence of 0.2 mM AMP); Acinetobacter sp. [Weitzman 1972]
- 0.28 mM for 2-oxoglutarate (activity of component E1, absence of Ca2+, absence of NADH, 30°C, pH not specified in the publication); Homo sapiens [Armstrong 2014]
- 0.29 mM for 2-oxoglutarate (overall reaction, enzyme from euthermic animals, 22°C, pH 7.8); Urocitellus richardsonii [Green 2020]
- 0.29 mM for 2-oxoglutarate (overall reaction, enzyme from hibernating animals, 37°C, pH 7.8); Urocitellus richardsonii [Green 2020]
- 0.3 mM for NAD+ (overall reaction, enzyme from hibernating animals, 22°C, pH 7.8); Urocitellus richardsonii [Green 2020]
- 0.32 mM for 2-oxoglutarate (overall reaction, enzyme from euthermic animals, 37°C, pH 7.8); Urocitellus richardsonii [Green 2020]
- 0.38 mM for 2-oxoglutarate (overall reaction, enzyme from hibernating animals, 22°C, pH 7.8); Urocitellus richardsonii [Green 2020]
- 0.38 mM for 2-oxoglutarate (pH 7.4, 30°C); Neurospora crassa [Mareck 1986]
- 0.383 mM for 2-oxoglutarate (mutant H260E, pH not specified in the publication, temperature not specified in the publication); Escherichia coli [Shim 2011]
- 0.4 mM for 2-oxoglutarate; Aspergillus niger [Meixner-Monori 1985]
- 0.4 mM for 2-oxoglutarate (overall reaction, enzyme from hibernating animals, 5°C, pH 7.8); Urocitellus richardsonii [Green 2020]
- 0.43 mM for 2-oxoglutarate (S0.5 value, 0.10 M ionic strength, pH 7.8, 30°C); Sus scrofa [Pawelczyk 1992]
- 0.43 mM for 2-oxoglutarate (in presence of 0.2 M ADP); Acinetobacter sp. [Weitzman 1972]
- 0.45 mM for 2-oxoglutarate (overall reaction, enzyme from euthermic animals, 5°C, pH 7.8); Urocitellus richardsonii [Green 2020]
- 0.47 mM for 2-oxoglutarate (in presence of 0.0225 mM Ca2+); Neurospora crassa [Bessam 1989]
- 0.52 mM for 2-oxoadipate (recombinant enzyme complex, pH 7.5, 37°C); Homo sapiens [Nemeria 2018a]
- 0.58 mM for 2-oxoglutarate (in presence of 0.0023 mM Ca2+); Neurospora crassa [Bessam 1989]
- 0.65 mM for 2-oxoglutarate (S0.5 value, 0.05 M ionic strength, pH 7.8, 30°C); Sus scrofa [Pawelczyk 1992]
- 0.75 mM for 2-oxoglutarate (in presence of 0.07 mM Ca2+); Neurospora crassa [Bessam 1989]
- 0.8 mM for 2-oxoglutarate (without Ca2+); Neurospora crassa [Bessam 1989]
- 0.84 mM for 2-oxoglutarate (in presence of 0.0012 mM Ca2+); Neurospora crassa [Bessam 1989]
- 1 mM for 2-oxoglutarate; Dictyostelium discoideum [Heckert 1989]
- 1.28 mM for 2-oxoglutarate (overall activity of the complex, absence of Ca2+, absence of NADH, 30°C, pH not specified in the publication); Sus scrofa [Armstrong 2014]
- 1.48 mM for 2-oxoglutarate (activity of component E1, absence of Ca2+, presence of NADH, 30°C, pH not specified in the publication); Sus scrofa [Armstrong 2014]
- 1.57 mM for 2-oxoglutarate (activity of component E1, absence of Ca2+, presence of NADH, 30°C, pH not specified in the publication); Homo sapiens [Armstrong 2014]
- 10.1 mM for 2-oxoglutarate (overall activity of the complex, absence of Ca2+, presence of NADH, 30°C, pH not specified in the publication); Sus scrofa [Armstrong 2014]
- 2.5 mM for 2-oxoglutarate (in absence of added nucleotide); Acinetobacter sp. [Weitzman 1972]
- 4 mM for 2-oxoglutarate; Homo sapiens [Sheu 1999]

kcat:
- 0.0064 s-1 for 2-oxoglutarate (mutant H298T, pH not specified in the publication, temperature not specified in the publication); Escherichia coli [Shim 2011]
- 0.03 s-1 for 2-oxovalerate (mutant H298T, pH not specified in the publication, temperature not specified in the publication); Escherichia coli [Shim 2011]
- 0.032 s-1 for 2-oxoglutarate (mutant H260E, pH not specified in the publication, temperature not specified in the publication); Escherichia coli [Shim 2011]
- 0.076 s-1 for 2-oxovalerate (wild-type, pH not specified in the publication, temperature not specified in the publication); Escherichia coli [Shim 2011]
- 0.094 s-1 for 2-oxovalerate (mutant H298L, pH not specified in the publication, temperature not specified in the publication); Escherichia coli [Shim 2011]
- 0.099 s-1 for 2-oxoglutarate (mutant H298V, pH not specified in the publication, temperature not specified in the publication); Escherichia coli [Shim 2011]
- 0.134 s-1 for 2-oxoglutarate (mutant H260E/H298N, pH not specified in the publication, temperature not specified in the publication); Escherichia coli [Shim 2011]
- 0.415 s-1 for 2-oxoglutarate (mutant H298L, pH not specified in the publication, temperature not specified in the publication); Escherichia coli [Shim 2011]
- 0.556 s-1 for 2-oxovalerate (mutant H298V, pH not specified in the publication, temperature not specified in the publication); Escherichia coli [Shim 2011]
- 1.24 s-1 for 2-oxovalerate (mutant H298D, pH not specified in the publication, temperature not specified in the publication); Escherichia coli [Shim 2011]
- 18.4 s-1 for 2-oxoglutarate (overall-assay, pH 7.5, 37°C); Homo sapiens [Nemeria 2017]
- 2.15 s-1 for 2-oxoglutarate (wild-type, pH not specified in the publication, temperature not specified in the publication); Escherichia coli [Shim 2011]
- 3.5 s-1 for 2-oxoadipate (enzyme-specific activity, pH 7.5, 37°C); Homo sapiens [Nemeria 2017]
- 3.6 s-1 for 2-oxoadipate (overall-assay, pH 7.5, 37°C); Homo sapiens [Nemeria 2017]
- 4.2 s-1 for 2-oxoglutarate (enzyme-specific activity, pH 7.5, 37°C); Homo sapiens [Nemeria 2017]

kcat/KM:
- 0.002 mM-1 s-1 for 2-oxovalerate (mutant H298T, pH not specified in the publication, temperature not specified in the publication); Escherichia coli [Shim 2011]
- 0.0047 mM-1 s-1 for 2-oxovalerate (wild-type, pH not specified in the publication, temperature not specified in the publication); Escherichia coli [Shim 2011]
- 0.0084 mM-1 s-1 for 2-oxoglutarate (mutant H260E, pH not specified in the publication, temperature not specified in the publication); Escherichia coli [Shim 2011]
- 0.015 mM-1 s-1 for 2-oxovalerate (mutant H298L, pH not specified in the publication, temperature not specified in the publication); Escherichia coli [Shim 2011]
- 0.062 mM-1 s-1 for 2-oxovalerate (mutant H298V, pH not specified in the publication, temperature not specified in the publication); Escherichia coli [Shim 2011]
- 0.18 mM-1 s-1 for 2-oxovalerate (mutant H298D, pH not specified in the publication, temperature not specified in the publication); Escherichia coli [Shim 2011]
- 0.6 mM-1 s-1 for 2-oxoglutarate (mutant H298V, pH not specified in the publication, temperature not specified in the publication); Escherichia coli [Shim 2011]
- 1.1 mM-1 s-1 for 2-oxoadipate (component E1, pH 7.5, 37°C); Homo sapiens [Nemeria 2018a]
- 1.5 mM-1 s-1 for 2-oxoglutarate (mutant H298T, pH not specified in the publication, temperature not specified in the publication); Escherichia coli [Shim 2011]
- 12.9 mM-1 s-1 for 2-oxoadipate (enzyme-specific activity, pH 7.5, 37°C); Homo sapiens [Nemeria 2017]
- 122 mM-1 s-1 for 2-oxoglutarate (mutant H298L, pH not specified in the publication, temperature not specified in the publication); Escherichia coli [Shim 2011]
- 123 mM-1 s-1 for 2-oxoglutarate (overall-assay, pH 7.5, 37°C); Homo sapiens [Nemeria 2017]
- 142 mM-1 s-1 for 2-oxoglutarate (recombinant enzyme complex, pH 7.5, 37°C); Homo sapiens [Nemeria 2018a]
- 247 mM-1 s-1 for 2-oxoglutarate (enzyme-specific activity, pH 7.5, 37°C); Homo sapiens [Nemeria 2017]
- 49.1 mM-1 s-1 for 2-oxoglutarate (mutant H260E/H298N, pH not specified in the publication, temperature not specified in the publication); Escherichia coli [Shim 2011]
- 7 mM-1 s-1 for 2-oxoadipate (overall-assay, pH 7.5, 37°C); Homo sapiens [Nemeria 2017]
- 8.1 mM-1 s-1 for 2-oxoadipate (recombinant enzyme complex, pH 7.5, 37°C); Homo sapiens [Nemeria 2018a]
- 82 mM-1 s-1 for 2-oxoglutarate (component E1, pH 7.5, 37°C); Homo sapiens [Nemeria 2018a]
- 824 mM-1 s-1 for 2-oxoglutarate (wild-type, pH not specified in the publication, temperature not specified in the publication); Escherichia coli [Shim 2011]

Specific activity:
- specific activity of the 2-oxoglutarate dehydrogenase complex; Dictyostelium discoideum, Neurospora crassa, Escherichia coli, Komagataeibacter xylinus, Saccharomyces cerevisiae, Solanum tuberosum, Azotobacter vinelandii [Heckert 1989, Bessam 1989, Reed 1969, Kornfeld 1977, Hirabayashi 1971, Aevarsson 2000, Bunik 2000]
- 0.1 µmol/min/mg; Bos taurus [Bunik 2005]
- 0.2 µmol/min/mg; Bos taurus [Bunik 2005]
- 0.37 µmol/min/mg (component E1, pH 7.5, 37°C); Homo sapiens [Nemeria 2018a]
- 0.7 µmol/min/mg; Rattus norvegicus [Bunik 2006]
- 252 µmol/min/mg (pH 7.8, 22°C, overall reaction of the complex); Urocitellus richardsonii [Green 2020]
- 4.6 µmol/min/mg (presence of exogenously added dihydrolipoamide dehydrogenase E3, pH 7.5, 25°C); Solanum tuberosum [Millar 1999]
- 5.25 µmol/min/mg (native complex, pH not specified in the publication, temperature not specified in the publication); Sus scrofa [Koike 1971]
- 5.58 µmol/min/mg (reconstituted complex, pH not specified in the publication, temperature not specified in the publication); Sus scrofa [Koike 1971]
- 5.63 µmol/min/mg (recombinant enzyme complex, pH 7.5, 37°C); Homo sapiens [Nemeria 2018a]

Function:
- malfunction (RNAi knockdown-inducted bloodstream trypanosomes show pronounced growth reduction and often fail to equally distribute kinetoplast DNA to daughter cells, resulting in accumulation of cells devoid of kinetoplast DNA or containing two kinetoplasts); Trypanosoma brucei [Sykes 2013]
- metabolism (hE1o can also utilize 2-oxoadipate (OA) as a substrate. Both E1o-specific and overall complex activities (NADH production) are detected using OA as a substrate. hE1o forms the thiamine diphosphate-enamine and the C2alpha-hydroxyalkyl-thiamine diphosphate with nearly identical rates for 2-oxoglutarate OG and OA, and both OG and OA can reductively acylate lipoyl domain created from dihydrolipoyl succinyltransferase (E2o). Dioxygen can oxidize the thiamine diphosphate-derived enamine from both OG and OA, leading to thiamine diphosphate-enamine radical and generation of superoxide and H2O2. The efficiency of superoxide/H2O2 production is 7-times larger from OA than from OG); Homo sapiens [Nemeria 2017]
- physiological function (a hybrid complex consisting of E1p (thiamine diphosphate-dependent pyruvate dehydrogenase, AceE), E2 (dihydrolipoamide acetyltransferase, AceF), E3 (dihydrolipoamide dehydrogenase, Lpd), and E1o (thiamine diphosphate-dependent 2-oxoglutarate dehydrogenase, OdhA) contains six copies of E2 in its core. E2 forms a stable complex with E3 (E2-E3 subcomplex) in vitro, hypothetically comprised of two E2 trimers and four E3 dimers. E1o exists mainly as a hexamer in solution and is ready to form an active ODH complex when mixed with the E2-E3 subcomplex. In vitro, there is E1p- and E1o-dependent inhibition of ODH and PDH, respectively, actively supporting the formation of the hybrid complex, in which both E1p and E1o associate with a single E2-E3); Corynebacterium glutamicum [Kinugawa 2020]
- physiological function (enzymes purified from skeletal muscle of euthermic and hibernating ground squirrels are evaluated at 5°C, 22°C, and 37 °C. The enzyme complex from hibernator muscle at all temperatures compared with euthermic controls exhibits a decreased affinity for CoA as well as reduced activation by Ca2+ ions at 5°C from both euthermic and hibernating conditions. The E1, E2 and E3 enzymes of the complex (OGDH, DLST, DLD) all show elevated phosphotyrosine content during hibernation as well as increased ADP-ribosylation and succinylation of hibernator OGDH); Urocitellus richardsonii [Green 2020]
- physiological function (functional and regulatory crosstalk between the 2-oxoglutarate dehydrogenase complex, and a 2-oxoadipate dehydrogenase complex from the final degradation pathway of L-lysine, L-hydroxylysine and L-tryptophan. The two complexes share the same dihydrolipoyl succinyltransferase (E2) and dihydrolipoyl dehydrogenase (E3) components but display different substrate preferences and different binding modes. Similarly to E1o, the E1a also forms the thiamine diphosphate-enamine radical from 2-oxoadipate in the oxidative half reaction. Both complexes produced superoxide/H2O2 from O2 in the reductive half reaction); Homo sapiens [Nemeria 2018a]
- physiological function (hybrid complexes consisting of recombinant components of OGDHc and pyruvate dehydrogenase enzymes suggest that a different component is the gatekeeper for specificity for the two multienzyme complexes in bacteria, the E1 component for pyruvate, but the E2 component for 2-oxoglutarate); Escherichia coli [Shim 2011]
- physiological function (mitochondrial hydrolase ABHD11 signals changes in mitochondrial 2-oxoglutarate metabolism. ABHD11 loss or inhibition drives a rapid increase in 2-oxoglutarate levels by impairing lipoylation of the 2-oxoglutarate dehydrogenase complex. ABHD11 associates with the OGDHc and maintains catalytic activity of lipoyl domain by preventing the formation of lipoyl adducts); Homo sapiens [Bailey 2020]
- physiological function (mutant plants lacking component E1 isoform OGDH1 or OGDH2 exhibit substantial reduction in both respiration and CO2 assimilation rates. Mutant lines exhibit reduced levels of chlorophylls and nitrate, increased levels of sucrose, malate and fumarate and minor changes in total protein and starch levels in leaves. After 4 weeks of growth, a clear decrease in the shoot growth of the OGDH1 mutant lines is observed, while OGDH2 mutant lines exhibit increased growth in comparison to wild type plants. The leaf number is unaltered in OGDH1 mutant lines and increased in OGDH2 mutant lines. Repression of the OGDH1 gene leads to a significative reduction of silique length and the number of seeds per silique. Lack of expression of the OEGDH2 gene does not affect the silique length, but decreases the number of seeds per silique. Isoform OGDH1 is essential to the final 2-OGDH activity in leaves while isoform OGDH2 is not); Arabidopsis thaliana [Condori-Apfata 2019]
- physiological function (organisms possessing OGDHC respond to succinyl phosphonate inhibition by significantly changing their amino acid pools. Increases in Glu, 4-aminobutanoate and alanine represent the most universal change, and strong perturbation in the relative abundance of amino acids due to the OGDHC inhibition is accompanied by decreased protein content); Rattus norvegicus, Arabidopsis thaliana [Araujo 2013]
- physiological function (protein-protein interactions in the dehydrogenase complex. Fluorescence studies suggest a strong interaction for the E1-E2 subcomplex, but a much weaker interaction in the E1-E3 subcomplex, and fail to identify any interaction in the E2-E3 subcomplex. Hydrogen-deuterium exchange MS studies show interactions in the E1-E2 and E1-E3. The N-terminal region of E1, peptides 18YVEEM22 and 27ENPKSVHKSWDIF39 constitute the binding region responsible for the assembly of the E1 with both the E2 and E3 components into OGDH. A E2 region comprising residues from both a linker region and from the catalytic domain is critical for interacting with E1); Homo sapiens [Zhou 2018]
- physiological function (the 2-oxoadipate dehydrogenase E1a uses the dihydrolipoyl succinyltransferase (E2o) and the dihydrolipoyl dehydrogenase (E3) components of the tricarboxylic acid cycle 2-oxoglutarate dehydrogenase complex (OGDHc) for its activity. 2-Oxoglutarate and 2-oxoadipate can be oxidized by E1a, E1a displays an approximately 49fold preference in catalytic efficiency for 2-oxoadipate over 2-oxoglutarate. E1a forms the thiamidiphosphate-enamine radical from 2-oxoadipate in the oxidative half reaction, and may produce superoxide and H2O2 from decarboxylation of 2-oxoadipate in the forward physiological direction. Once assembled to complex with the same E2o and E3 components, the E1o and E1a display strikingly different regulation: both succinyl-CoA and glutaryl-CoA significantly reduced the E1o activity, but not the activity of E1a); Homo sapiens [Nemeria 2018b]
- physiological function (the OGDH complex behaves as a 2-oxoadipate dehydrogenase, in addition to its usual 2-oxoglutarate dehydrogenase activity. Human E1o by itself and when assembled into the OGDH complex can serve as a source of superoxide/H2O2 generation in mitochondria from 2-oxoadipate. A H2O2 generating activity from 2-oxoadipate of 2.668 nmol/min/mg hE1o is estimated for assembled OGDH complex and is more than 7fold higher than that with 2-oxoglutarate); Homo sapiens [Nemeria 2017]
- physiological function (the enzyme is bifunctional, both as a metabolic enzyme and as a mitochondrial inheritance factor necessary for the distribution of kinetoplast DNA networks to daughter cells at cytokinesis); Trypanosoma brucei [Sykes 2013]
- physiological function (the enzyme mediates the inhibition of SIRT5 on cell proliferation and migration of gastric cancer); Homo sapiens [Lu 2019]
- physiological function (two genes encode for the E1 subunit of 2-OGDH. Insertion knockout mutant lines for each of the genes exhibit substantial reduction in both respiration and CO2 assimilation rates. Mutant lines exhibit reduced levels of chlorophylls and nitrate, increased levels of sucrose, malate and fumarate and minor changes in total protein and starch levels in leaves. Absence in expression of E1-OGDH2 gene does not affect the silique length, but decreased the number of seeds per silique. In seedlings lacking only the expression of E1-OGDH2 the root growth is invariant from that of wild type seedlings); Arabidopsis thaliana [Condori-Apfata 2019]

Localisation:
- cytosol; Mus musculus [Gibson 2015]
- etioplast; Zea mays, Glycine max [Cho 1988]
- inner membrane; Trypanosoma brucei [Sykes 2013]
- membrane; Rattus norvegicus [Jiang 2002]
- microsome; Rattus norvegicus [Jiang 2002]
- mitochondrial inner membrane (enzyme E2 overexpression or disruption of mitochondrial membrane potential causes enzyme E2 release from mitochondria to cytoplasm where it is degraded); Homo sapiens [Habelhah 2004]
- mitochondrial matrix; Trypanosoma brucei [Sykes 2013]
- mitochondrion; Sus scrofa, Dictyostelium discoideum, Rattus norvegicus, Zea mays, Glycine max, Homo sapiens, Solanum tuberosum, Mus musculus, Geobacillus stearothermophilus, Arabidopsis thaliana, Neurospora crassa [Yeaman 1986, Heckert 1989, Sanadi 1969, Murphy 1988, Cho 1988, Gupta 1979, Brown 2000, Shen 2000, Xin 2000, McNaught 1995, Faff-Michalak 1993, Gibson 2000, Aevarsson 2000, Sheu 1999, Huang 2003, Jiang 2002, Kumar 2003, Habelhah 2004, Zhang 2006, Strumilo 2005, Bunik 2006, Gibson 2005, Tretter 2005, Applegate 2008, Shi 2008]
- mitochondrion; further papers [Bunik 2008, Pankotai 2009, Zuendorf 2009, Araujo 2008, Araujo 2013, Millar 1999, Nemeria 2018a, Mareck 1986, Nemeria 2017, Strumilo 2015, Bailey 2020, Condori-Apfata 2019, Lu 2019]
- mitochondrion (alpha-ketoglutarate dehydrogenase is heterogeneously distributed in mitochondria within individual astrocytes originating either from cerebellum or cerebral cortex); Mus musculus [Waagepetersen 2006]

References:
[Yeaman 1986] Yeaman, S.J. The mammalian 2-oxoacid dehydrogenases: a complex family (1986), Trends Biochem. Sci., 11, 293-296.
[Heckert 1989] Heckert, L.L.; Butler, M.H.; Reimers, J.M.; Albe, K.R.; Wright, B.E. Purification and characterization of the 2-oxoglutarate dehydrogenase complex from Dictyostelium discoideum (1989), J. Gen. Microbiol., 135, 155-161.
[Bessam 1989] Bessam, H.; Mareck, A.M.; Foucher, B. Neurospora crassa alpha-ketoglutarate dehydrogenase complex: description, resolution of components and catalytic properties (1989), Biochim. Biophys. Acta, 990, 66-72.
[Reed 1969] Reed, L.J.; Mukherjee, B.B. alpha-Ketoglutarate dehydrogenase complex from Escherichia coli (1969), Methods Enzymol., 13, 55-61.
[Sanadi 1969] Sanadi, D.R. alpha-Ketoglutarate dehydrogenase from pig heart (1969), Methods Enzymol., 13, 52-55.
[Murphy 1988] Murphy, A.N.; Kelleher, J.K.; Fiskum, G. Calcium sensitive isocitrate and 2-oxoglutarate dehydrogenase activities in rat liver and AS-30D hepatoma mitochondria (1988), Biochem. Biophys. Res. Commun., 157, 1218-1255.
[Cho 1988] Cho, H.Y.; Widholm, J.M.; Slife, F.W. Haloxyfop inhibition of the pyruvate and the alpha-ketoglutarate dehydrogenase complexes of corn (Zea mays L.) and soybean (Glycine max [L.] Merr.) (1988), Plant Physiol., 87, 334-340.
[Meixner-Monori 1985] Meixner-Monori, B.; Kubicek, C.P.; Habison, A.; Kubicek-Pranz, E.M.; Roehr, M. Presence and regulation of the alpha-ketoglutarate dehydrogenase multienzyme complex in the filamentous fungus Aspergillus niger (1985), J. Bacteriol., 161, 265-271.
[Gupta 1980] Gupta, S.C.; Dekker, E.E. Evidence for the identity and some comparative properties of alpha-ketoglutarate and 2-keto-4-hydroxyglutarate dehydrogenase activity (1980), J. Biol. Chem., 255, 1107-1112.
[Gupta 1979] Gupta, S.C.; Dekker, E.E. Oxidation of 2-keto-4-hydroxyglutarate by pig heart and Escherichia coli alpha-ketoglutarate dehydrogenase complex (1979), Arch. Biochem. Biophys., 192, 324-326.
[Kornfeld 1977] Kornfeld, S.; Benziman, M.; Milner, Y. alpha-Ketoglutarate dehydrogenase complex of Acetobacter xylinum. Purification and regulatory properties (1977), J. Biol. Chem., 252, 2940-2947.
[Weitzman 1972] Weitzman, P.D.J. Regulation of alpha-ketoglutarate dehydrogenase activity in Acinetobacter (1972), FEBS Lett., 22, 323-326.
[Hirabayashi 1971] Hirabayashi, T.; Harada, T. Isolation and properties of alpha-ketoglutarate dehydrogenase complex from bakers yeast (Saccharomyces cerevisiae) (1971), Biochem. Biophys. Res. Commun., 45, 1369-1375.
[Brown 2000] Brown, A.M.; Kristal, B.S.; Effron, M.S.; Shestopalov, A.I.; Ullucci, P.A.; Sheu, K.F.; Blass, J.P.; Cooper, A.J. Zn2+ inhibits alpha-ketoglutarate-stimulated mitochondrial respiration and the isolated alpha-ketoglutarate dehydrogenase complex (2000), J. Biol. Chem., 275, 13441-13447.
[Shen 2000] Shen, X.M.; Li, H.; Dryhurst, G. Oxidative metabolites of 5-S-cysteinyldopamine inhibit the alpha-ketoglutarate dehydrogenase complex: possible relevance to the pathogenesis of Parkinson's disease (2000), J. Neural Transm., 107, 959-978.
[Xin 2000] Xin, W.; Shen, X.M.; Li, H.; Dryhurst, G. Oxidative metabolites of 5-S-cysteinylnorepinephrine are irreversible inhibitors of mitochondrial complex I and the alpha-ketoglutarate dehydrogenase and pyruvate dehydrogenase complexes: possible implications for neurodegenerative brain disorders (2000), Chem. Res. Toxicol., 13, 749-760.
[McNaught 1995] McNaught, K.S.; Altomare, C.; Cellamare, S.; Carotti, A.; Thull, U.; Carrupt, P.A.; Testa, B.; Jenner, P.; Marsden, C.D. Inhibition of alpha-ketoglutarate dehydrogenase by isoquinoline derivatives structurally related to 1-methyl-4-phenyl-1,2,3,6-tetrahydropyridine (MPTP) (1995), NeuroReport, 6, 1105-1108.
[Faff-Michalak 1993] Faff-Michalak, L.; Albrecht, J. The two catalytic components of the 2-oxoglutarate dehydrogenase complex in rat cerebral synaptic and nonsynaptic mitochondria: Comparison of the response to in vitro treatment with ammonia, hyperammonemia, and hepatic encephalopathy (1993), Neurochem. Res., 18, 119-123.
[Gibson 2000] Gibson, G.E.; Park, L.C.H.; Sheu, K.F.R.; Blass, J.P.; Calingasan, N.Y. The alpha-ketoglutarate dehydrogenase complex in neurodegeneration (2000), Neurochem. Int., 36, 97-112.
[Aevarsson 2000] Aevarsson, A.; Chuang, J.L.; Wynn, R.M.; Turley, S.; Chuang, D.T.; Hol, W.G.J. Crystal structure of human branched-chain alpha-ketoacid dehydrogenase and the molecular basis of multienzyme complex deficiency in maple syrup urine disease (2000), Structure, 8, 277-291.
[Sheu 1999] Sheu, K.F.R.; Blass, J.P. The alpha-ketoglutarate dehydrogenase complex (1999), Ann. N. Y. Acad. Sci., 893, 61-78.
[Bunik 2000] Bunik, V.; Westphal, A.H.; de Kok, A. Kinetic properties of the 2-oxoglutarate dehydrogenase complex from Azotobacter vinelandii evidence for the formation of a precatalytic complex with 2-oxoglutarate (2000), Eur. J. Biochem., 267, 3583-3591.
[Huang 2003] Huang, H.M.; Zhang, H.; Xu, H.; Gibson, G.E. Inhibition of the alpha-ketoglutarate dehydrogenase complex alters mitochondrial function and cellular calcium regulation (2003), Biochim. Biophys. Acta, 1637, 119-126.
[Jiang 2002] Jiang, X.R.; Dryhurst, G. Inhibition of the alpha-ketoglutarate dehydrogenase and pyruvate dehydrogenase complexes by a putative aberrant metabolite of serotonin, tryptamine-4,5-dione (2002), Chem. Res. Toxicol., 15, 1242-1247.
[Kumar 2003] Kumar, M.J.; Nicholls, D.G.; Andersen, J.K. Oxidative alpha-ketoglutarate dehydrogenase inhibition via subtle elevations in monoamine oxidase B levels results in loss of spare respiratory capacity: implications for Parkinson's disease (2003), J. Biol. Chem., 278, 46432-46439.
[Habelhah 2004] Habelhah, H.; Laine, A.; Erdjument-Bromage, H.; Tempst, P.; Gershwin, M.E.; Bowtell, D.D.; Ronai, Z. Regulation of 2-oxoglutarate (alpha-ketoglutarate) dehydrogenase stability by the RING finger ubiquitin ligase Siah (2004), J. Biol. Chem., 279, 53782-53788.
[Bunik 2005] Bunik, V.I.; Denton, T.T.; Xu, H.; Thompson, C.M.; Cooper, A.J.; Gibson, G.E. Phosphonate analogues of alpha-ketoglutarate inhibit the activity of the alpha-ketoglutarate dehydrogenase complex isolated from brain and in cultured cells (2005), Biochemistry, 44, 10552-10561.
[Zhang 2006] Zhang, L.; Cooper, A.J.; Krasnikov, B.F.; Xu, H.; Bubber, P.; Pinto, J.T.; Gibson, G.E.; Hanigan, M.H. Cisplatin-induced toxicity is associated with platinum deposition in mouse kidney mitochondria in vivo and with selective inactivation of the alpha-ketoglutarate dehydrogenase complex in LLC-PK1 cells (2006), Biochemistry, 45, 8959-8971.
[Strumilo 2005] Strumilo, S. Short-term regulation of the alpha-ketoglutarate dehydrogenase complex by energy-linked and some other effectors (2005), Biochemistry, 70, 726-729.
[Bunik 2006] Bunik, V.I.; Raddatz, G.; Wanders, R.J.; Reiser, G. Brain pyruvate and 2-oxoglutarate dehydrogenase complexes are mitochondrial targets of the CoA ester of the Refsum disease marker phytanic acid (2006), FEBS Lett., 580, 3551-3557.
[Waagepetersen 2006] Waagepetersen, H.S.; Hansen, G.H.; Fenger, K.; Lindsay, J.G.; Gibson, G.; Schousboe, A. Cellular mitochondrial heterogeneity in cultured astrocytes as demonstrated by immunogold labeling of alpha-ketoglutarate dehydrogenase (2006), Glia, 53, 225-231.
[Gibson 2005] Gibson, G.E.; Blass, J.P.; Beal, M.F.; Bunik, V. The alpha-ketoglutarate-dehydrogenase complex: a mediator between mitochondria and oxidative stress in neurodegeneration (2005), Mol. Neurobiol., 31, 43-63.
[Tretter 2005] Tretter, L.; Adam-Vizi, V. alpha-Ketoglutarate dehydrogenase: a target and generator of oxidative stress (2005), Philos. Trans. R. Soc. Lond. B Biol. Sci., 360, 2335-2345.
[Applegate 2008] Applegate, M.A.; Humphries, K.M.; Szweda, L.I. Reversible inhibition of alpha-ketoglutarate dehydrogenase by hydrogen peroxide: glutathionylation and protection of lipoic acid (2008), Biochemistry, 47, 473-478.
[Shi 2008] Shi, Q.; Xu, H.; Kleinman, W.A.; Gibson, G.E. Novel functions of the alpha-ketoglutarate dehydrogenase complex may mediate diverse oxidant-induced changes in mitochondrial enzymes associated with Alzheimers disease (2008), Biochim. Biophys. Acta, 1782, 229-238.
[Bunik 2008] Bunik, V.I.; Degtyarev, D. Structure-function relationships in the 2-oxo acid dehydrogenase family: substrate-specific signatures and functional predictions for the 2-oxoglutarate dehydrogenase-like proteins (2008), Proteins, 71, 874-890.
[Pankotai 2009] Pankotai, E.; Lacza, Z.; Muranyi, M.; Szabo, C. Intra-mitochondrial poly(ADP-ribosyl)ation: potential role for alpha-ketoglutarate dehydrogenase (2009), Mitochondrion, 9, 159-164.
[Zuendorf 2009] Zuendorf, G.; Kahlert, S.; Bunik, V.I.; Reiser, G. alpha-Ketoglutarate dehydrogenase contributes to production of reactive oxygen species in glutamate-stimulated hippocampal neurons in situ (2009), Neuroscience, 158, 610-616.
[Araujo 2008] Araujo, W.L.; Nunes-Nesi, A.; Trenkamp, S.; Bunik, V.I.; Fernie, A.R. Inhibition of 2-oxoglutarate dehydrogenase in potato tuber suggests the enzyme is limiting for respiration and confirms its importance in nitrogen assimilation, (2008), Plant Physiol., 148, 1782-1796.
[Sykes 2013] Sykes, S.E.; Hajduk, S.L. Dual functions of alpha-ketoglutarate dehydrogenase E2 in the Krebs cycle and mitochondrial DNA inheritance in Trypanosoma brucei (2013), Eukaryot. Cell, 12, 78-90.
[Gibson 2015] Gibson, G.E.; Xu, H.; Chen, H.L.; Chen, W.; Denton, T.T.; Zhang, S. alpha-Ketoglutarate dehydrogenase complex-dependent succinylation of proteins in neurons and neuronal cell lines (2015), J. Neurochem., 134, 86-96.
[Araujo 2013] Araujo, W.L.; Trofimova, L.; Mkrtchyan, G.; Steinhauser, D.; Krall, L.; Graf, A.; Fernie, A.R.; Bunik, V.I. On the role of the mitochondrial 2-oxoglutarate dehydrogenase complex in amino acid metabolism (2013), Amino Acids, 44, 683-700 .
[Millar 1999] Millar, A.H.; Hill, S.A.; Leaver, C.J. Plant mitochondrial 2-oxoglutarate dehydrogenase complex purification and characterization in potato (1999), Biochem. J., 343 Pt 2, 327-334 .
[Armstrong 2014] Armstrong, C.T.; Anderson, J.L.; Denton, R.M. Studies on the regulation of the human E1 subunit of the 2-oxoglutarate dehydrogenase complex, including the identification of a novel calcium-binding site (2014), Biochem. J., 459, 369-381 .
[Shim 2011] Shim, d.a. .J.; Nemeria, N.S.; Balakrishnan, A.; Patel, H.; Song, J.; Wang, J.; Jordan, F.; Farinas, E.T. Assignment of function to histidines 260 and 298 by engineering the E1 component of the Escherichia coli 2-oxoglutarate dehydrogenase complex; substitutions that lead to acceptance of substrates lacking the 5-carboxyl group (2011), Biochemistry, 50, 7705-7709 .
[Nemeria 2018a] Nemeria, N.S.; Gerfen, G.; Yang, L.; Zhang, X.; Jordan, F. Evidence for functional and regulatory cross-talk between the tricarboxylic acid cycle 2-oxoglutarate dehydrogenase complex and 2-oxoadipate dehydrogenase on the L-lysine, L-hydroxylysine and L-tryptophan degradation pathways from studies in vitro (2018), Biochim. Biophys. Acta Bioenerg., 1859, 932-939 .
[Mareck 1986] Mareck, A.; Bessam, H.; Delattre, P.; Foucher, B. Purification of the 2-oxoglutarate dehydrogenase and pyruvate dehydrogenase complexes of Neurospora crassa mitochondria (1986), Biochimie, 68, 1175-1180 .
[Pawelczyk 1992] Pawelczyk, T.; Angielski, S. Effect of ionic strength on the regulatory properties of 2-oxoglutarate dehydrogenase complex (1992), Biochimie, 74, 171-176 .
[Nemeria 2017] Nemeria, N.S.; Gerfen, G.; Guevara, E.; Nareddy, P.R.; Szostak, M.; Jordan, F. The human Krebs cycle 2-oxoglutarate dehydrogenase complex creates an additional source of superoxide/hydrogen peroxide from 2-oxoadipate as alternative substrate (2017), Free Radic. Biol. Med., 108, 644-654 .
[Koike 1971] Koike, K.; Tanaka, N.; Hamada, M.; Otsuka, K.; Suematsu, T.; Koike, M. Resolution and reconstitution of pig heart 2-oxoglutarate dehydrogenase complex (1971), J. Biochem., 69, 1143-1147 .
[Zhou 2018] Zhou, J.; Yang, L.; Ozohanics, O.; Zhang, X.; Wang, J.; Ambrus, A.; Arjunan, P.; Brukh, R.; Nemeria, N.S.; Furey, W.; Jordan, F. A multipronged approach unravels unprecedented protein-protein interactions in the human 2-oxoglutarate dehydrogenase multienzyme complex (2018), J. Biol. Chem., 293, 19213-19227 .
[Strumilo 2015] Strumilo, S.; Bielska, M.; Kazaniecki, L.; Tylicki, A. Kinetic properties of pyruvate dehydrogenase and 2-oxoglutarate dehydrogenase complexes from a new source - the heart of wild boar Sus scrofa (2015), J. Evol. Biochem. Physiol., 51, 438-440 .
[Kinugawa 2020] Kinugawa, H.; Kondo, N.; Komine-Abe, A.; Tomita, T.; Nishiyama, M.; Kosono, S. In vitro reconstitution and characterization of pyruvate dehydrogenase and 2-oxoglutarate dehydrogenase hybrid complex from Corynebacterium glutamicum (2020), MicrobiologyOpen, 9, e1113 .
[Bailey 2020] Bailey, P.S.J.; Ortmann, B.M.; Martinelli, A.W.; Houghton, J.W.; Costa, A.S.H.; Burr, S.P.; Antrobus, R.; Frezza, C.; Nathan, J.A. ABHD11 maintains 2-oxoglutarate metabolism by preserving functional lipoylation of the 2-oxoglutarate dehydrogenase complex (2020), Nat. Commun., 11, 4046 .
[Condori-Apfata 2019] Condori-Apfata, J.A.; Batista-Silva, W.; Medeiros, D.B.; Vargas, J.R.; Valente, L.M.L.; Heyneke, E.; Perez-Diaz, J.L.; Fernie, A.R.; Araujo, W.L.; Nunes-Nesi, A. The Arabidopsis E1 subunit of the 2-oxoglutarate dehydrogenase complex modulates plant growth and seed production (2019), Plant Mol. Biol., 101, 183-202 .
[Green 2020] Green, S.R.; Storey, K.B. Regulation of the alpha-ketoglutarate dehydrogenasecomplex during hibernation in a small mammal, the Richardsons ground squirrel (Urocitellus richardsonii) (2020), Biochim. Biophys. Acta Proteins Proteom., 1868, 140448 .
[Lu 2019] Lu, X.; Yang, P.; Zhao, X.; Jiang, M.; Hu, S.; Ouyang, Y.; Zeng, L.; Wu, J. OGDH mediates the inhibition of SIRT5 on cell proliferation and migration of gastric cancer (2019), Exp. Cell Res., 382, 111483 .
[Nemeria 2018b] Nemeria, N.S.; Gerfen, G.; Nareddy, P.R.; Yang, L.; Zhang, X.; Szostak, M.; Jordan, F. The mitochondrial 2-oxoadipate and 2-oxoglutarate dehydrogenase complexes share their E2 and E3 components for their function and both generate reactive oxygen species (2018), Free Radic. Biol. Med., 115, 136-145 .